Ortholog: T-cell immunoglobulin and mucin domain-containing protein 4
KEGG ortholog K26936
Symbol: TIMD4, TIM4

Pathways
  Phagosome (map04145)
  Efferocytosis (map04148)

Genes in model organisms
  Homo sapiens (human): TIMD4
  Mus musculus (house mouse): Timd4
  Rattus norvegicus (rat): Timd4

Cross-references
  GO: 0001786

References
  Moon B et al. Mertk Interacts with Tim-4 to Enhance Tim-4-Mediated Efferocytosis. Cells 9:cells9071625 (2020) doi:10.3390/cells9071625
